Reaction: acetyl-CoA + Ferredoxin (oxidized form 4:2) + Corrinoid Iron sulfur protein + H2O = CO2 + Ferredoxin (reduced form 4:2) + Methylcorrinoid iron sulfur protein + CoA
Not balanced or not checked.

The same reaction in each source database:
- BiGG: Acetyl-CoA + H2O H2O + Ferredoxin (oxidized form 4:2) + Corrinoid Iron sulfur protein = CO2 CO2 + Coenzyme A + H+ + Ferredoxin (reduced form 4:2) + Methylcorrinoid iron sulfur protein

Names: CODH/Acetyl-CoA synthase (Wood-Ljundahl)

Source identifiers: BiGG CODH_ACS
MetaNetX MNXR96830
